Compound: Cholest-5-ene-3beta,7alpha,25-triol
KEGG compound C15520
Also called: 7alpha,25-Dihydroxycholesterol; 5-Cholesten-3beta,7alpha,25-triol; 3beta,7alpha,25-Trihydroxycholest-5-ene

[Properties]
- Formula: C27H46O3
- Exact mass: 418.3447
- Mol weight: 418.65

[Reactions]
- 25-Hydroxycholesterol + [Reduced NADPH---hemoprotein reductase] + Oxygen <=> Cholest-5-ene-3beta,7alpha,25-triol + [Oxidized NADPH---hemoprotein reductase] + H2O (R07209, EC 1.14.14.29)
- Cholest-5-ene-3beta,7alpha,25-triol + NAD+ <=> 7alpha,25-Dihydroxy-4-cholesten-3-one + NADH + H+ (R08723, EC 1.1.1.181)

[Pathways]
- Primary bile acid biosynthesis (map00120)

[Classification]
- Lipids > ST  Sterol lipids > ST04 Bile acids and derivatives > ST0403 C27 bile acids, alcohols, and derivatives

[Cross-references]
- PubChem: 17396512
- ChEBI: 37623
- LIPIDMAPS: LMST04030166
- PDB-CCD: KJX[PDBj]
- J-GLOBAL: J652.922D
